New insights into crosstalk between Nrf2 pathway and ferroptosis in lung disease
New insights into crosstalk between Nrf2 pathway and ferroptosis in lung disease. Yonghu Chen, et al. Cell Death Dis. 2024 Nov;15(11). PMC11574213, F3

Mechanisms by which the Nrf2 signalling pathway is regulated to inhibit ferroptosis in ALI

Candidate Homo sapiens genes, from OCR of the figure and alias matching: STAT3, KEAP1, SLC7A11, TERT, TNF, GPX4, NQO1, MAF
